Regulon: HrcA regulon
Species: Ralstonia eutropha JMP134
Database: RegPrecise 3
Biological process: Heat shock response
Effector: Heat shock
Regulator family: HrcA
Regulator locus tag: Reut_A1036
Regulog: HrcA - Ralstonia
Regulator type: Transcription factor
Regulation mode: repressor
Size: 3 genes in 2 operons
Method: comparative genomics reconstruction; positions are relative to the first gene's start codon

Regulated operons:
- rpoH. Site: TTAGCACTCACCCGGCTTGAGTGCTAA at -104 (score 7.9). Genes: rpoH (Reut_A0325): Heat shock response RNA polymerase sigma factor RpoH (Sigma 32).
- groS-groL. Site: TTAGCACTCGCTGGGGGTGAGTGCTAA at -130 (score 7.8). Genes: groS (Reut_A2657): Heat shock protein 60 family co-chaperone GroES; groL (Reut_A2656): Heat shock protein 60 family chaperone GroEL.
